MNXR168088: reaction in the MetaNetX namespace

Reaction: (3R)-hydroxyoctadecanoyl-[ACP] (MNXM1091264) = (2E)-octadecenoyl-[ACP] (MNXM1091265) + H2O (WATER)
Not balanced or not checked.

The same reaction in each source database:
- Rhea 41924: (3R)-hydroxyoctadecanoyl-[ACP] = (2E)-octadecenoyl-[ACP] + H2O
